PCID2: innate immunity interactions
Curated in InnateDB. Organism: Homo sapiens.

SMAD2 interacts with PCID2 (physical association). tandem affinity purification, keratinocyte, keratinocyte cell line, PMID 18729074; affinity chromatography technology, PMID 18729074